Protein lipoylation via endogenous pathway in Bdellovibrio bacteriovorus (strain ATCC 15356 / DSM 50701 / NCIMB 9529 / HD100)

Class: Protein modification

Sub-pathway: protein N(6)-(lipoyl)lysine from octanoyl-[acyl-carrier-protein]
Step 1 of 2: Octanoyltransferase, gene lipB (Bd0766), UniProt Q6MPS6, EC 2.3.1.181
  octanoyl-[ACP] + L-lysyl-[protein] = N(6)-octanoyl-L-lysyl-[protein] + holo-[ACP] + H(+) [RHEA:17665]
  Location: Cytoplasm
  Function: Catalyzes the transfer of endogenously produced octanoic acid from octanoyl-acyl-carrier-protein onto the lipoyl domains of lipoate-dependent enzymes. Lipoyl-ACP can also act as a substrate although octanoyl-ACP is likely to be the physiological substrate.
  Evidence for the pathway: by sequence model
